AT1G27480, Lecithin-cholesterol acyltransferase-like 1 (Arabidopsis thaliana)

Lipid-related gene in the LIPID MAPS Proteome Database (LMP010527). Gene ID 839639. UniProt Q9FZI8.

Synonyms: F17L21.27; F17L21_27
Alternate names: Lecithin-cholesterol acyltransferase-like 1
EC Number: 2.3.1.-
Similarity: Belongs to the AB hydrolase superfamily. Lipase family. {ECO:0000305}.
Subcellular Location: Membrane {ECO:0000305}; Single-pass membrane protein {ECO:0000305}.
Reactome pathways: HDL-mediated lipid transport; Lipid digestion, mobilization, and transport; Lipoprotein metabolism; Metabolism of lipids and lipoproteins
GO function: O-acyltransferase activity (IEA)
GO process: lipid metabolic process (IEA)
GO component: integral component of membrane (IEA); vacuolar membrane (IDA); vacuole (IDA)
Domains: Alpha/Beta hydrolase fold; Lecithin:cholesterol/phospholipid:diacylglycerol acyltransferase